MNXR144755: UDPglucose:gibberellin 2-O-beta-D-glucosyltransferase

Reaction: UDP + gibberellin 2-O-beta-D-glucoside = UDP-alpha-D-glucose + Gibberellin A1
Not balanced or not checked.
Compounds:
- UDP (MNXM1102128; chebi:58223), C9H11N2O12P2, charge -3, SMILES O=C1C=CN([C@@H]2O[C@H](COP(=O)([O-])OP(=O)([O-])[O-])[C@@H](O)[C@H]2O)C(=O)N1
- gibberellin 2-O-beta-D-glucoside (MNXM1364218; metacycM:GIBBERELLIN-2-O-BETA-D-GLUCOSIDE), C25H31O11, charge -1, SMILES C=C1C[C@]23C[C@@]1(O)CC[C@H]2[C@@]12C=C[C@H](O[C@@H]4O[C@H](CO)[C@@H](O)[C@H](O)[C@H]4O)[C@](C)(C(=O)O1)[C@H]2[C@@H]3C(=O)[O-]
- UDP-alpha-D-glucose (MNXM1364019; chebi:58885), C15H22N2O17P2, charge -2, SMILES O=C1C=CN([C@@H]2O[C@H](COP(=O)([O-])OP(=O)([O-])O[C@H]3O[C@H](CO)[C@@H](O)[C@H](O)[C@H]3O)[C@@H](O)[C@H]2O)C(=O)N1
- Gibberellin A1 (MNXM1364180; keggC:C00859), C19H24O6, charge 0, SMILES C=C1C[C@]23C[C@@]1(O)CC[C@H]2[C@@]12CC[C@H](O)[C@](C)(C(=O)O1)[C@H]2[C@@H]3C(=O)O
EC numbers: 2.4.1.176 (gibberellin beta-D-glucosyltransferase)

The same reaction in each source database:
- ModelSEED rxn11572 (UDPglucose:gibberellin 2-O-beta-D-glucosyltransferase): UDP-glucose + Gibberellin 1 = UDP + 2 H+ + Gibberellin 2-O-beta-D-glucoside
